# OTU domain-containing protein 7
KEGG ortholog K11860
Symbol: OTUD7A_B
EC: 3.4.19.12

Functional classification:
* KEGG Orthology (KO) > Brite Hierarchies > Protein families: metabolism > Peptidases and inhibitors
* KEGG Orthology (KO) > Brite Hierarchies > Protein families: genetic information processing > Ubiquitin system
* Enzymes > 3. Hydrolases > 3.4  Acting on peptide bonds (peptidases) > 3.4.19  Omega peptidases > 3.4.19.12  ubiquitinyl hydrolase 1
* Peptidases and inhibitors > Cysteine peptidases > Family C64
* Ubiquitin system > Deubiquitinating enzyme (DUB) > Ubiquitin-specific proteases (UBPs) > OTU

Genes in model organisms:
* Homo sapiens (human): OTUD7A, OTUD7B
* Mus musculus (house mouse): Otud7a, Otud7b
* Caenorhabditis elegans (nematode): otub-2
* Rattus norvegicus (rat): Otud7a, Otud7b
* Danio rerio (zebrafish): otud7a, otud7b

Cross-references:
* GO: 0004843

References:
* Evans PC et al. Isolation and characterization of two novel A20-like proteins. Biochem J 357:617-23 (2001) doi:10.1042/bj3570617
* Mevissen TE et al. OTU deubiquitinases reveal mechanisms of linkage specificity and enable ubiquitin chain restriction analysis. Cell 154:169-84 (2013) doi:10.1016/j.cell.2013.05.046
